Organisms with evidence: Arabidopsis thaliana, Raphanus sativus
Source: MetaCyc

Reactions in order:
1. chlorophyll a + H2O => H+ + chlorophyllide a + phytol (EC 3.1.1.14)
   enzyme: chlorophyllase [Arabidopsis thaliana], encoded by CLH2 (At5g43860); located in chloroplast
   enzyme: chlorophyllase [Arabidopsis thaliana], encoded by CLH1 (At1g19670)
2. chlorophyllide a + 2 H+ => pheophorbide a + Mg2+ (EC 4.99.1.10)
   enzyme: magnesium dechelatase [Arabidopsis thaliana], encoded by SGRL (At1g44000)
3. pheophorbide a + oxygen + 2 reduced ferredoxin [iron-sulfur] cluster + 2 H+ => epoxypheophorbide a + H2O + 2 oxidized ferredoxin [iron-sulfur] cluster
   enzyme: pheophorbide a oxygenase [Arabidopsis thaliana], encoded by PAO (At3g44880); located in chloroplast membrane
4. epoxypheophorbide a + H2O => red chlorophyll catabolite (spontaneous)
5. red chlorophyll catabolite + 2 reduced ferredoxin [iron-sulfur] cluster + 2 H+ => primary fluorescent chlorophyll catabolite + 2 oxidized ferredoxin [iron-sulfur] cluster (EC 1.3.7.12)
   enzyme: red chlorophyll catabolite reductase [Arabidopsis thaliana], encoded by RCCR (At4g37000); located in chloroplast
6. pheophorbide a + H2O + H+ => pyropheophorbide a + methanol + CO2 (EC 3.1.1.82)
   enzyme: pheophorbidase [Raphanus sativus], encoded by PPD (Q2V0W1)
   follows step 2

Genes (6): CLH2, CLH1, SGRL, PAO, RCCR, PPD

The pathway described above is: chlorophyll a degradation I

Identifier: PWY-5098
Pathway class: Chlorophyll a Degradation
Expected taxonomic range: Viridiplantae
